An enzyme

[Reaction]
glycyrrhizin + H2O = beta-D-glucuronosyl-(1->2)-D-glucuronate + glycyrrhetinate

[Reactions in KEGG]
Glycyrrhizinate + H2O <=> 1,2-beta-D-Glucuronosyl-D-glucuronate + Glycyrrhetinate (R03906)

[Substrates]
glycyrrhizin; H2O

[Products]
beta-D-glucuronosyl-(1->2)-D-glucuronate; glycyrrhetinate

Name of this enzyme: glycyrrhizin hydrolase
EC 3.2.1.128
Class: Hydrolases > Glycosylases > Glycosidases, i.e. enzymes that hydrolyse O- and S-glycosyl compounds
Systematic name: glycyrrhizinate glucuronosylhydrolase
Also called: glycyrrhizinate beta-glucuronidase; glycyrrhizin beta-hydrolase; glycyrrhizinic acid hydrolase

[Comment]
The enzyme from Aspergillus niger is specific for the hydrolysis of the triterpenoid glycoside glycyrrhizin from roots of Glycyrrhiza sp.

[History]
EC 3.2.1.128 created 1989

[References]
Muro T et al. Purification and some properties of glycyrrhizinic acid hydrolase from Aspergillus niger GRM3. Agric Biol Chem 50:687-692 (1986)
